A KEGG ortholog group

Reactions catalysed
* ATP + gamma-L-Glutamyl-L-cysteine + Glycine <=> ADP + Orthophosphate + Glutathione (R00497)
* ATP + gamma-L-Glutamyl-L-2-aminobutyrate + Glycine <=> ADP + Orthophosphate + Ophthalmate (R10994)

Pathways
* Cysteine and methionine metabolism (map00270)
* Glutathione metabolism (map00480)
* Metabolic pathways (map01100)
* Biosynthesis of cofactors (map01240)
* Ferroptosis (map04216)

Modules
* Glutathione biosynthesis, glutamate => glutathione (M00118)

Diseases
* Anemia due to disorders of glutathione metabolism (H00668)
* Glutathione synthetase deficiency (H02312)
* Congenital nonspherocytic hemolytic anemia (H02999)

Functional classification
* KEGG Orthology (KO) > Brite Hierarchies > Protein families: signaling and cellular processes > Exosome
* Enzymes > 6. Ligases > 6.3  Forming carbon-nitrogen bonds > 6.3.2  Acid-D-amino-acid ligases (peptide synthases) > 6.3.2.3  this ortholog
* Exosome > Exosomal proteins > Exosomal proteins of other body fluids (saliva and urine)

The ortholog described above: glutathione synthase
KEGG ortholog K21456
Symbol: GSS
EC: 6.3.2.3

Genes in model organisms
* Homo sapiens (human): GSS
* Mus musculus (house mouse): Gss
* Drosophila melanogaster (fruit fly): Gss1
* Caenorhabditis elegans (nematode): gss-1
* Saccharomyces cerevisiae (budding yeast): GSH2
* Arabidopsis thaliana (thale cress): GSH2
* Rattus norvegicus (rat): Gss
* Danio rerio (zebrafish): gss
* Schizosaccharomyces pombe (fission yeast): gsa1
* Oryza sativa japonica (Japanese rice): 4351008, 9272324

Cross-references
* GO: 0004363

References
* Gali RR and Board PG. Sequencing and expression of a cDNA for human glutathione synthetase. Biochem J 310 ( Pt 1):353-8 (1995) PMID:7646467
